Tolpropamine (INN)
KEGG drug D07196

Properties
- Formula: C18H23N
- Exact mass: 253.1831
- Mol weight: 253.38

Efficacy
- Antiallergic, H1 receptor antagonist

Targets
- HRH1

Pathways of the targets
- Calcium signaling pathway (hsa04020)
- Neuroactive ligand-receptor interaction (hsa04080)

Classification
- Anatomical Therapeutic Chemical (ATC) classification > D DERMATOLOGICALS > D04 ANTIPRURITICS, INCL. ANTIHISTAMINES, ANESTHETICS, ETC. > D04A ANTIPRURITICS, INCL. ANTIHISTAMINES, ANESTHETICS, ETC. > D04AA Antihistamines for topical use > D04AA12 Tolpropamine
- Target-based classification of drugs > G Protein-coupled receptors > Rhodopsin family > Histamine > HRH1

Comment
- ATC code: D04AA12

Cross-references
- CAS: 5632-44-0
- PubChem: 51091534
- LigandBox: D07196
- NIKKAJI: J8.034I
